Caption: Cellular pathways and processes affected under N deprivation in P. tricornutum. Metabolites detected are indicated by a blue box frame. Red, blue,and black text indicates up-, down-, and no regulation of pathways, genes, or metabolites by N deprivation, respectively. 3-PGA, 3-phosphoglycerate; CA, carbonic anhydrase; ICL, isocitrate lyase; MLS, malate synthase; OPPP, oxidative pentose phosphate pathway; PEP, phosphoenolpyruvate; PK, pyruvate kinase; PPdK, pyruvate orthophosphate dikinase; RuBP, ribulose-1,5-bisphosphate.
Paper: Whole-cell response to nitrogen deprivation in the diatom Phaeodactylum tricornutum . Leila Alipanah, et al. J Exp Bot. 2015 Sep;66(20):6281-6296. PMC4588885, F6
Pathway figure: Cellular pathways and processes affected under N deprivation in P
